methylenetetrahydrofolate reductase (NADH) small subunit
KEGG ortholog K25007
Symbol: metV

Pathways:
One carbon pool by folate (map00670)
Carbon fixation pathways in prokaryotes (map00720)
Metabolic pathways (map01100)
Microbial metabolism in diverse environments (map01120)
Carbon metabolism (map01200)

Modules:
Reductive acetyl-CoA pathway (Wood-Ljungdahl pathway) (M00377)

References:
Bertsch J et al. Heterotrimeric NADH-oxidizing methylenetetrahydrofolate reductase from the acetogenic bacterium Acetobacterium woodii. J Bacteriol 197:1681-9 (2015) doi:10.1128/JB.00048-15
